EC 3.1.1.88: pyrethroid hydrolase (BRENDA) (part 1 of 2)

Protein in Sphingobium sp.: pytH (C0LA90) (strain JZ-1) [Wang 2009]; studied in [Guo 2009]; gene pytH [Duan 2011]
Natural substrates and products in Sphingobium sp.: the enzyme is involved in degradation of pyrethroids [Wang 2009]
Substrates and products in Sphingobium sp.: (alphaR)-fenpropathrin + H2O -> 3-phenoxybenzaldehyde + 2,2,3,3-tetramethylcyclopropanecarboxylate + cyanide (both stereoisomers of fenpropathrin: (alphaR)- and (alphaS)-fenpropathrin are hydrolyzed at an appropriately equal rate) [Wang 2009]; (alphaR,2R)-fenvalerate + H2O -> 3-phenoxybenzaldehyde + (2R)-2-(4-chlorophenyl)-3-methylbutanoate + cyanide (the four stereoisomers of fenvalerate: (alphaS,2R)-fenvalerate, (alphaR,2S)-fenvalerate, (alphaS,2S)-fenvalerate and (alphaR,2R)-fenvalerate are hydrolyzed at an appropriately equal rate) [Wang 2009]; (alphaR,2S)-fenvalerate + H2O -> 3-phenoxybenzaldehyde + (2S)-2-(4-chlorophenyl)-3-methylbutanoate + cyanide (the four stereoisomers of fenvalerate: (alphaS,2R)-fenvalerate, (alphaR,2S)-fenvalerate, (alphaS,2S)-fenvalerate and (alphaR,2R)-fenvalerate are hydrolyzed at an appropriately equal rate) [Wang 2009]; (alphaS)-fenpropathrin + H2O -> 3-phenoxybenzaldehyde + 2,2,3,3-tetramethylcyclopropanecarboxylate + cyanide (both stereoisomers of fenpropathrin: (alphaR)- and (alphaS)-fenpropathrin are hydrolyzed at an appropriately equal rate) [Wang 2009]; (alphaS,2R)-fenvalerate + H2O -> 3-phenoxybenzaldehyde + (2R)-2-(4-chlorophenyl)-3-methylbutanoate + cyanide (the four stereoisomers of fenvalerate: (alphaS,2R)-fenvalerate, (alphaR,2S)-fenvalerate, (alphaS,2S)-fenvalerate and (alphaR,2R)-fenvalerate are hydrolyzed at an appropriately equal rate) [Wang 2009]; (alphaS,2S)-fenvalerate + H2O -> 3-phenoxybenzaldehyde + (2S)-2-(4-chlorophenyl)-3-methylbutanoate + cyanide (the four stereoisomers of fenvalerate: (alphaS,2R)-fenvalerate, (alphaR,2S)-fenvalerate, (alphaS,2S)-fenvalerate and (alphaR,2R)-fenvalerate are hydrolyzed at an appropriately equal rate) [Wang 2009]; bifenthrin + H2O -> (2-methylbiphenyl-3-yl)methanol + 3-[(1Z)-2-chloro-3,3,3-trifluoroprop-1-en-1-yl]-2,2-dimethylcyclopropanecarboxylate [Wang 2009]; cis-cypermethrin + H2O -> 3-phenoxybenzaldehyde + (1S,3S)-3-(2,2-dichloroethenyl)-2,2-dimethylcyclopropanecarboxylate + cyanide [Wang 2009]; cis-permethrin + H2O -> (3-phenoxyphenyl)methanol + (1S,3S)-3-(2,2-dichloroethenyl)-2,2-dimethylcyclopropanecarboxylate [Wang 2009]; cyhalothrin + H2O -> 3-phenoxybenzaldehyde + 3-[(1Z)-2-chloro-3,3,3-trifluoroprop-1-en-1-yl]-2,2-dimethylcyclopropanecarboxylate + cyanide [Wang 2009]; deltamethrin + H2O -> 3-phenoxybenzaldehyde + (1R,3R)-3-(2,2-dibromoethenyl)-2,2-dimethylcyclopropanecarboxylate + cyanide [Wang 2009]; trans-cypermethrin + H2O -> 3-phenoxybenzaldehyde + (1S,3R)-3-(2,2-dichloroethenyl)-2,2-dimethylcyclopropanecarboxylate + cyanide [Wang 2009]
Substrates and products in Sphingobium sp.: trans-permethrin + H2O -> (3-phenoxyphenyl)methanol + (1S,3R)-3-(2,2-dichloroethenyl)-2,2-dimethylcyclopropanecarboxylate [Wang 2009]; bifenthrin + H2O -> (2-methylbiphenyl-3-yl)methanol + 3-[(1Z)-2-chloro-3,3,3-trifluoroprop-1-en-1-yl]-2,2-dimethylcyclopropanecarboxylate (fenpropathrin is the most preferred substrate. Whereas the hydrolysis rates toward fenpropathrin, permethrin and cypermethrin are not significantly different, fenvalerate, deltamethrin and bifenthrin are degraded at a considerable lower rate than fenpropathrin) [Guo 2009]; cypermethrin + H2O -> 3-phenoxybenzaldehyde + 3-(2,2-dichloroethenyl)-2,2-dimethylcyclopropanecarboxylate + cyanide (fenpropathrin is the most preferred substrate. Whereas the hydrolysis rates toward fenpropathrin, permethrin and cypermethrin are not significantly different, fenvalerate, deltamethrin and bifenthrin are degraded at a considerable lower rate than fenpropathrin) [Guo 2009]; deltamethrin + H2O -> 3-phenoxybenzaldehyde + (1R,3R)-3-(2,2-dibromoethenyl)-2,2-dimethylcyclopropanecarboxylate + cyanide (fenpropathrin is the most preferred substrate. Whereas the hydrolysis rates toward fenpropathrin, permethrin and cypermethrin are not significantly different, fenvalerate, deltamethrin and bifenthrin are degraded at a considerable lower rate than fenpropathrin) [Guo 2009]; fenpropathrin + H2O -> 3-phenoxybenzaldehyde + 2,2,3,3-tetramethylcyclopropanecarboxylate + cyanide (fenpropathrin is the most preferred substrate. Whereas the hydrolysis rates toward fenpropathrin, permethrin and cypermethrin are not significantly different, fenvalerate, deltamethrin and bifenthrin are degraded at a considerable lower rate than fenpropathrin; product: cyano-3-phenoxybenzyl alcohol is unstable and is transformed spontaneously to 3-phenoxybenzaldehyde) [Guo 2009]; fenvalerate + H2O -> 3-phenoxybenzaldehyde + 2-(4-chlorophenyl)-3-methylbutanoic acid + cyanide (fenpropathrin is the most preferred substrate. Whereas the hydrolysis rates toward fenpropathrin, permethrin and cypermethrin are not significantly different, fenvalerate, deltamethrin and bifenthrin are degraded at a considerable lower rate than fenpropathrin) [Guo 2009]; permethrin + H2O -> 3-phenoxybenzyl alcohol + 3-(2,2-dichlorovinyl)-2,2-dimethylcyclopropanecarboxylate (fenpropathrin is the most preferred substrate. Whereas the hydrolysis rates toward fenpropathrin, permethrin and cypermethrin are not significantly different, fenvalerate, deltamethrin and bifenthrin are degraded at a considerable lower rate than fenpropathrin) [Guo 2009]
Cofactors in Sphingobium sp.: no cofactors were required for enzyme activity [Wang 2009]; no cofactors or coenzymes are required for the pyrethroid-hydrolysis activity [Guo 2009]
Inhibitors (-) in Sphingobium sp.: Ag+ (0.5 mM, strong inhibition) [Wang 2009]; Cu2+ (0.5 mM, strong inhibition) [Wang 2009]; diethylpyrocarbonate (0.5 mM, strong inhibition) [Wang 2009]; Hg2+ (0.5 mM, strong inhibition) [Wang 2009]; iodoacetamide (0.5 mM, strong inhibition) [Wang 2009]; 10 mM EDTA or 10 mM 1,10-phenanthroline have little effect on the enzyme activity (less than 10% inhibition) [Wang 2009]; Ni2+ (0.5 mM, strong inhibition) [Wang 2009]; p-chloromercuribenzoate (0.5 mM, strong inhibition) [Wang 2009]; PMSF (0.5 mM, strong inhibition) [Wang 2009]; SDS (10 mM, strong inhibition) [Wang 2009]; Triton X-100 (10 mM, 20-30% inhibition) [Wang 2009]; Tween 80 (10 mM, strong inhibition) [Wang 2009]; Zn2+ (0.5 mM, strong inhibition) [Wang 2009]; Ag+ (more than 75% enzyme activity inhibition) [Guo 2009]; Cu2+ (more than 75% enzyme activity inhibition) [Guo 2009]; Hg2+ (more than 75% enzyme activity inhibition) [Guo 2009]; malathion (0.5 mM, 96% inhibition) [Guo 2009]; p-chloromercuribenzoic acid (0.5 mM, complete inhibition) [Guo 2009]; phenylmethylsulfonyl fluoride (0.5 mM, 99% inhibition) [Guo 2009]; SDS (10 mM, 90% inhibition) [Guo 2009]; Zn2+ (more than 75% enzyme activity inhibition) [Guo 2009]; 3-phenoxybenzoic acid (inhibits the enzyme in vivo) [Duan 2011]
KM in Sphingobium sp.: 0.000062 mM for trans-permethrin (pH 7.5, 37°C) [Wang 2009]; 0.000065 mM for cis-permethrin (pH 7.5, 37°C) [Wang 2009]; 0.000106 mM for (alphaR)-fenpropathrin (pH 7.5, 37°C) [Wang 2009]; 0.000106 mM for (alphaS)-fenpropathrin (pH 7.5, 37°C) [Wang 2009]; 0.000108 mM for cis-cypermethrin (pH 7.5, 37°C) [Wang 2009]; 0.00011 mM for trans-cypermethrin (pH 7.5, 37°C) [Wang 2009]; 0.000348 mM for cyhalothrin (pH 7.5, 37°C) [Wang 2009]; 0.000585 mM for (alphaS,2R)-fenvalerate (pH 7.5, 37°C) [Wang 2009]; 0.000585 mM for (alphaS,2S)-fenvalerate (pH 7.5, 37°C) [Wang 2009]; 0.000585 mM for (alphaR,2R)-fenvalerate (pH 7.5, 37°C) [Wang 2009]; 0.000585 mM for (alphaR,2S)-fenvalerate (pH 7.5, 37°C) [Wang 2009]; 0.000788 mM for deltamethrin (pH 7.5, 37°C) [Wang 2009]; 0.00159 mM for bifenthrin (pH 7.5, 37°C) [Wang 2009]
kcat in Sphingobium sp.: 0.44 s-1 for bifenthrin (pH 7.5, 37°C) [Wang 2009]; 0.79 s-1 for deltamethrin (pH 7.5, 37°C) [Wang 2009]; 0.91 s-1 for (alphaS,2R)-fenvalerate (pH 7.5, 37°C) [Wang 2009]; 0.91 s-1 for (alphaS,2S)-fenvalerate (pH 7.5, 37°C) [Wang 2009]; 0.91 s-1 for (alphaR,2R)-fenvalerate (pH 7.5, 37°C) [Wang 2009]; 0.91 s-1 for (alphaR,2S)-fenvalerate (pH 7.5, 37°C) [Wang 2009]; 1.28 s-1 for cyhalothrin (pH 7.5, 37°C) [Wang 2009]; 2.53 s-1 for trans-cypermethrin (pH 7.5, 37°C) [Wang 2009]; 2.57 s-1 for cis-cypermethrin (pH 7.5, 37°C) [Wang 2009]; 2.61 s-1 for (alphaR)-fenpropathrin (pH 7.5, 37°C) [Wang 2009]; 2.61 s-1 for (alphaS)-fenpropathrin (pH 7.5, 37°C) [Wang 2009]; 3 s-1 for cis-permethrin (pH 7.5, 37°C) [Wang 2009]; 3.03 s-1 for trans-permethrin (pH 7.5, 37°C) [Wang 2009]
kcat/KM in Sphingobium sp.: 150 mM-1 s-1 for 4-nitrophenyl hexanoate (pH 7.5, 37°C) [Wang 2009]; 270 mM-1 s-1 for bifenthrin (pH 7.5, 37°C) [Wang 2009]; 670 mM-1 s-1 for 4-nitrophenyl butanoate (pH 7.5, 37°C) [Wang 2009]; 1000 mM-1 s-1 for deltamethrin (pH 7.5, 37°C) [Wang 2009]; 1370 mM-1 s-1 for 4-nitrophenyl acetate (pH 7.5, 37°C) [Wang 2009]; 1560 mM-1 s-1 for (alphaS,2R)-fenvalerate (pH 7.5, 37°C) [Wang 2009]; 1560 mM-1 s-1 for (alphaS,2S)-fenvalerate (pH 7.5, 37°C) [Wang 2009]; 1560 mM-1 s-1 for (alphaR,2R)-fenvalerate (pH 7.5, 37°C) [Wang 2009]; 1560 mM-1 s-1 for (alphaR,2S)-fenvalerate (pH 7.5, 37°C) [Wang 2009]; 3670 mM-1 s-1 for cyhalothrin (pH 7.5, 37°C) [Wang 2009]; 23010 mM-1 s-1 for trans-cypermethrin (pH 7.5, 37°C) [Wang 2009]; 23870 mM-1 s-1 for cis-cypermethrin (pH 7.5, 37°C) [Wang 2009]; 24670 mM-1 s-1 for (alphaR)-fenpropathrin (pH 7.5, 37°C) [Wang 2009]; 24670 mM-1 s-1 for (alphaS)-fenpropathrin (pH 7.5, 37°C) [Wang 2009]; 46150 mM-1 s-1 for cis-permethrin (pH 7.5, 37°C) [Wang 2009]; 48900 mM-1 s-1 for trans-permethrin (pH 7.5, 37°C) [Wang 2009]
Specific activity in Sphingobium sp.: 0.84 µmol/min/mg (substrate: bifenthrin, pH 7.5, 37°C) [Wang 2009]; 1.52 µmol/min/mg (substrate: deltamethrin, pH 7.5, 37°C) [Wang 2009]; 1.75 µmol/min/mg (substrate: fenvalerate, pH 7.5, 37°C) [Wang 2009]; 2.46 µmol/min/mg (substrate: cyhalothrin, pH 7.5, 37°C) [Wang 2009]; 4.86 µmol/min/mg (substrate: trans-cypermethrin, pH 7.5, 37°C) [Wang 2009]; 4.95 µmol/min/mg (substrate: cis-cypermethrin, pH 7.5, 37°C) [Wang 2009]; 5.02 µmol/min/mg (substrate: fenpropathrin, pH 7.5, 37°C) [Wang 2009]; 5.76 µmol/min/mg (substrate: cis-permethrin, pH 7.5, 37°C) [Wang 2009]; 5.82 µmol/min/mg (substrate: trans-permethrin, pH 7.5, 37°C) [Wang 2009]; 0.042 µmol/min/mg (pH and temperature not specified in the publication) [Guo 2009]
Subunits in Sphingobium sp.: monomer (1 * 31000, SDS-PAGE) [Wang 2009, Guo 2009]; monomer (1 * 30835, calculated from sequence) [Wang 2009]
Molecular weight in Sphingobium sp.: 30835 Da (1 * 30835, calculated from sequence) [Wang 2009]; 31000 Da (gel filtration) [Wang 2009, Guo 2009]
pH optimum in Sphingobium sp.: 7.5 [Wang 2009, Guo 2009]
pH range in Sphingobium sp.: 6-8 (more than 75% of maximal activity at pH 6.0 and at pH 8.0) [Guo 2009]
Temperature optimum in Sphingobium sp.: 37 °C (assay at) [Wang 2009]; 40 °C [Guo 2009]
pI in Sphingobium sp.: 4.85 (isoelectric focusing, pH-range: 3.5-10.0) [Wang 2009]; 4.85 (isoelectric focusing, pH-range: 3.5-10) [Guo 2009]
pH stability in Sphingobium sp.: 5.5-9 (4 h, enzyme retains more than 80% of its activity in this range) [Wang 2009]; 5.5-9 (stable) [Guo 2009]
Thermal stability in Sphingobium sp.: 50 °C (1 h, stable up to) [Wang 2009]; 60 °C (1 h, 45% loss of activity) [Wang 2009]; 70 °C (1 h, complete inactivation) [Wang 2009]; 50 °C (fairly stable below) [Guo 2009]; 65 °C (nearly completely inactivated) [Guo 2009]
Cloning in Sphingobium sp.: expression in Escherichia coli BL21 [Wang 2009]; gene pytH, expression in Sphingobium sp. strain BA3 using vector pRK600. The engineered strain can degrade fenpropathin to a higher degree than the wild-type strain JZ-2, and can degrade 3-phenoxybenzoic acid. The inhibition of pyrethroid hydrolase by 3-phenoxybenzoic acid is eliminated [Duan 2011]
Application in Sphingobium sp.: environmental protection (the engineered Sphingobium sp. strain BA3 is more useful in bioremidation of pyrethroid insecticides-contaminated environment than the wild-type strain JZ-2, overview) [Duan 2011]
Names used in Sphingobium sp.: pyrethroid-hydrolyzing carboxylesterase [Wang 2009]; pytH [Wang 2009, Guo 2009]; pyrethroid-hydrolyzing enzyme [Guo 2009]

Protein in uncultured bacterium: H9CDG2 [Liu 2017]
Substrates and products in uncultured bacterium: 4-nitrophenyl acetate + H2O -> 4-nitrophenol + acetate (best substrate for wild-type end mutant enzymes A171V and A171V/D256N) [Liu 2017]; 4-nitrophenyl butyrate + H2O -> 4-nitrophenol + butyrate [Liu 2017]; 4-nitrophenyl decanoate + H2O -> 4-nitrophenol + decanoate (low activity, wild-type and mutant enzymes A171V and A171V/D256N) [Liu 2017]; 4-nitrophenyl dodecanoate + H2O -> 4-nitrophenol + dodecanoate (low activity, wild-type and mutant enzymes A171V and A171V/D256N) [Liu 2017]; 4-nitrophenyl hexanoate + H2O -> 4-nitrophenol + hexanoate [Liu 2017]; 4-nitrophenyl octanoate + H2O -> 4-nitrophenol + octanoate (low activity, wild-type and mutant enzymes A171V and A171V/D256N) [Liu 2017]; cyhalothrin + H2O -> 3-phenoxybenzaldehyde + 3-[(1Z)-2-chloro-3,3,3-trifluoroprop-1-en-1-yl]-2,2-dimethylcyclopropanecarboxylate + cyanide [Liu 2017]; cypermethrin + H2O -> 3-phenoxybenzaldehyde + 3-(2,2-dichloroethenyl)-2,2-dimethylcyclopropanecarboxylate + cyanide [Liu 2017]; deltamethrin + H2O -> 3-phenoxybenzaldehyde + (1R,3R)-3-(2,2-dibromoethenyl)-2,2-dimethylcyclopropanecarboxylate + cyanide [Liu 2017]; sumicidin + H2O -> 3-phenoxybenzaldehyde + 2-(4-chlorophenyl)-3-methylbutanoic acid + cyanide [Liu 2017]
KM in uncultured bacterium: 0.01161 mM for 4-nitrophenyl acetate (mutant enzyme A171V/D256N, pH 6.5, 55°C) [Liu 2017]; 0.0137 mM for 4-nitrophenyl acetate (mutant enzyme A171V, pH 6.5, 55°C) [Liu 2017]; 0.1411 mM for 4-nitrophenyl acetate (wild-type enzyme, pH 6.5, 55°C) [Liu 2017]
kcat in uncultured bacterium: 289.12 s-1 for 4-nitrophenyl acetate (wild-type enzyme, pH 6.5, 55°C) [Liu 2017]; 293.31 s-1 for 4-nitrophenyl acetate (mutant enzyme A171V, pH 6.5, 55°C) [Liu 2017]; 350.15 s-1 for 4-nitrophenyl acetate (mutant enzyme A171V/D256N, pH 6.5, 55°C) [Liu 2017]
Variants in uncultured bacterium: A171V (the mutant displays 2.46fold higher catalytic activity with the substrate 4-nitrophenyl acetate) [Liu 2017]; A171V/D256N (the mutant displays 2.46fold higher catalytic activity with the substrate 4-nitrophenyl acetate. The mutant is able to efficiently degrade all the pyrethroids (cyhalothrin, cypermethrin, sumicidin, deltamethrin) tested within a short time, indicating that the mutant possesses broad substrate specificity. It shows a broad substrate specificity. The optimal temperature is 10°C higher than that of the wild-type enzyme (55°C). The half-life at 40-65°C is 3.3-310 times longer. The mutant enzyme has a half-life of 12 h at 70°C while the wild-type Sys410 is completely inactivated at 70°C) [Liu 2017]
pH optimum in uncultured bacterium: 5.5-6.5 (wild-type enzyme) [Liu 2017]; 7 (mutant enzymes A171V and A171V/D256N) [Liu 2017]
pH range in uncultured bacterium: 4.5-8.5 (pH 4.5: about 50% of maximal activity, pH 8.5: about 50% of maximal activity, mutant enzyme A171V/D256N) [Liu 2017]; 4.5-8.5 (pH 4.5: about 65% of maximal activity, pH 8.5: about 60% of maximal activity, wild-type enzyme) [Liu 2017]
Temperature optimum in uncultured bacterium: 50 °C (wild-type enzyme) [Liu 2017]; 65 °C (mutant enzymes A171V and A171V/D256N) [Liu 2017]
Temperature range in uncultured bacterium: 35-65 °C (35°C: about 75% of maximal activity, 65°C: about 65% of maximal activity, wild-type enzyme) [Liu 2017]; 40-80 °C (40°C: about 55% of maximal activity, 80°C: about 60% of maximal activity, mutant enzyme A171V/D256N) [Liu 2017]
Thermal stability in uncultured bacterium: 40 °C (T1/2: 72 h (wild-type enzyme Sys410), 236 h (mutant enzyme A171V/D256N)) [Liu 2017]; 45 °C (T1/2: 38 h (wild-type enzyme Sys410), 154 h (mutant enzyme A171V/D256N)) [Liu 2017]; 50 °C (T1/2: 10 h (wild-type enzyme Sys410), 133 h (mutant enzyme A171V/D256N)) [Liu 2017]; 55 °C (T1/2: 6 h (wild-type enzyme Sys410), 77 h (mutant enzyme A171V/D256N)) [Liu 2017]; 60 °C (T1/2: 84 min (wild-type enzyme Sys410), 53 h (mutant enzyme A171V/D256N)) [Liu 2017]; 65 °C (T1/2: 6 min (wild-type enzyme Sys410), 31 h (mutant enzyme A171V/D256N)) [Liu 2017]; 70 °C (T1/2: 12 h (mutant enzyme A171V/D256N)) [Liu 2017]; 80 °C (T1/2: 4 h (mutant enzyme A171V/D256N)) [Liu 2017]
Cloning in uncultured bacterium: extracellularly expressed in a Pichia pastoris host system [Liu 2017]
Application in uncultured bacterium: environmental protection (the mutant enzyme A171V/D256N is an ideal candidate for the biodegradation of pyrethroids (widely used as insecticides)) [Liu 2017]
Names used in uncultured bacterium: esterase sys410 [Liu 2017]

Protein in Escherichia coli: studied in [Fan 2012]
Substrates and products in Escherichia coli: 4-nitrophenyl acetate + H2O -> 4-nitrophenol + acetate [Fan 2012]; 4-nitrophenyl butyrate + H2O -> 4-nitrophenol + butyrate [Fan 2012]; 4-nitrophenyl caproate + H2O -> 4-nitrophenol + caproate [Fan 2012]; 4-nitrophenyl caprylate + H2O -> 4-nitrophenol + caprylate [Fan 2012]; 4-nitrophenyl decanoate + H2O -> 4-nitrophenol + decanoate [Fan 2012]; 4-nitrophenyl laurate + H2O -> 4-nitrophenyl + laurate [Fan 2012]
KM in Escherichia coli: 0.0141 mM for 4-nitrophenyl acetate (pH 6.5, 55°C) [Fan 2012]; 0.0316 mM for 4-nitrophenyl butyrate (pH 6.5, 55°C) [Fan 2012]; 0.0332 mM for 4-nitrophenyl caprylate (pH 6.5, 55°C) [Fan 2012]; 0.0576 mM for 4-nitrophenyl caproate (pH 6.5, 55°C) [Fan 2012]; 0.0997 mM for 4-nitrophenyl decanoate (pH 6.5, 55°C) [Fan 2012]; 0.13 mM for 4-nitrophenyl laurate (pH 6.5, 55°C) [Fan 2012]
kcat in Escherichia coli: 49.1 s-1 for 4-nitrophenyl laurate (pH 6.5, 55°C) [Fan 2012]; 69.1 s-1 for 4-nitrophenyl decanoate (pH 6.5, 55°C) [Fan 2012]; 88.9 s-1 for 4-nitrophenyl caproate (pH 6.5, 55°C) [Fan 2012]; 149.7 s-1 for 4-nitrophenyl caprylate (pH 6.5, 55°C) [Fan 2012]; 163.3 s-1 for 4-nitrophenyl butyrate (pH 6.5, 55°C) [Fan 2012]; 289.1 s-1 for 4-nitrophenyl acetate (pH 6.5, 55°C) [Fan 2012]
Specific activity in Escherichia coli: 49.1 µmol/min/mg (substrate: 4-nitrophenyl laurate, pH 6.5, 55°C) [Fan 2012]; 69.1 µmol/min/mg (substrate: 4-nitrophenyl decanoate, pH 6.5, 55°C) [Fan 2012]; 88.9 µmol/min/mg (substrate: 4-nitrophenyl caproate, pH 6.5, 55°C) [Fan 2012]; 149.7 µmol/min/mg (substrate: 4-nitrophenyl caprylate, pH 6.5, 55°C) [Fan 2012]; 163.3 µmol/min/mg (substrate: 4-nitrophenyl butyrate, pH 6.5, 55°C) [Fan 2012]; 772.9 µmol/min/mg (substrate: 4-nitrophenyl acetate, pH 6.5, 55°C) [Fan 2012]
Molecular weight in Escherichia coli: 30800 Da (calculated from cDNA) [Fan 2012]
pH optimum in Escherichia coli: 6.5 [Fan 2012]
Temperature optimum in Escherichia coli: 55 °C [Fan 2012]
pH stability in Escherichia coli: 4.5-8.5 [Fan 2012]
Thermal stability in Escherichia coli: 50 °C (enzyme ist stable at temperatures below 50°C) [Fan 2012]
Storage in Escherichia coli: 25°C,10 weeks, 32% loss of activity [Fan 2012]; 4°C, 10 weeks, 6% loss of activity [Fan 2012]
Cloning in Escherichia coli: expressed in Escherichia coli as a His-tagged fusion protein [Fan 2012]
Purification in Escherichia coli: using Ni-NTA chromatography [Fan 2012]
Names used in Escherichia coli: Sys410 [Fan 2012]

Protein in uncultured microorganism: A0A290U7B6 (gene (est684) isolated from the Mao-tofu metagenome) [Fan 2017]
Substrates and products in uncultured microorganism: 4-nitrophenyl acetate + H2O -> 4-nitrophenol + acetate (about 70% of the activity with 4-nitrophenyl butyrate) [Fan 2017]; 4-nitrophenyl butyrate + H2O -> 4-nitrophenol + butyrate (highest activity towards 4-nitrophenyl butyrate among all tested 4-nitrophenyl esters) [Fan 2017]; 4-nitrophenyl decanoate + H2O -> 4-nitrophenol + decanoate (about 10% of the activity with 4-nitrophenyl butyrate) [Fan 2017]; 4-nitrophenyl dodecanoate + H2O -> 4-nitrophenol + dodecanoate (about 5% of the activity with 4-nitrophenyl butyrate) [Fan 2017]; 4-nitrophenyl hexanoate + H2O -> 4-nitrophenol + hexanoate (about 85% of the activity with 4-nitrophenyl butyrate) [Fan 2017]; 4-nitrophenyl octanoate + H2O -> 4-nitrophenol + octanoate (about 35% of the activity with 4-nitrophenyl butyrate) [Fan 2017]; cyhalothrin + H2O -> 3-phenoxybenzaldehyde + 3-[(1Z)-2-chloro-3,3,3-trifluoroprop-1-en-1-yl]-2,2-dimethylcyclopropanecarboxylate + cyanide [Fan 2017]; cypermethrin + H2O -> 3-phenoxybenzaldehyde + 3-(2,2-dichloroethenyl)-2,2-dimethylcyclopropanecarboxylate + cyanide [Fan 2017]; fenvalerate + H2O -> 3-phenoxybenzaldehyde + 2-(4-chlorophenyl)-3-methylbutanoic acid + cyanide [Fan 2017]
KM in uncultured microorganism: 0.00601 mM for 4-nitrophenyl butyrate (pH 6.5, 18°C, soluble enzyme) [Fan 2017]; 0.00792 mM for 4-nitrophenyl butyrate (pH 6.5, 18°C, immobilized enzyme) [Fan 2017]
kcat in uncultured microorganism: 403.47 s-1 for 4-nitrophenyl butyrate (pH 6.5, 18°C, immobilized enzyme) [Fan 2017]; 417.15 s-1 for 4-nitrophenyl butyrate (pH 6.5, 18°C, soluble enzyme) [Fan 2017]
Subunits in uncultured microorganism: x * 35000, SDS-PAGE [Fan 2017]
Molecular weight in uncultured microorganism: 35000 Da (below, SDS-PAGE) [Fan 2017]
pH optimum in uncultured microorganism: 6.5-7 (immobilized enzyme) [Fan 2017]; 7 (soluble enzyme) [Fan 2017]
pH range in uncultured microorganism: 5.5-8 (the relative activity of the immobilized enzyme is more than 75% at the pH range between 5.5 and 8.0, while the soluble enzyme attains activity over 50% at the same pH range) [Fan 2017]
Temperature optimum in uncultured microorganism: 18 °C (soluble and immobilized enzyme) [Fan 2017]
Temperature range in uncultured microorganism: 5-45 °C (5°C: about 60% of maximal activity, 45°C: about 50% of maximal activity, immobilized enzyme) [Fan 2017]; 8-40 °C (8°C: about 55% of maximal activity, 40°C: about 40% of maximal activity, soluble enzyme) [Fan 2017]
Thermal stability in uncultured microorganism: 18 °C (52% residual activity after incubation for 18 h) [Fan 2017]; 35 °C (t1/2: 6 h ( immobilized enzyme), 1.5 h (soluble enzyme)) [Fan 2017]
Stability in uncultured microorganism: high reusability, the immobilized Est684 (immobilized on on mesoporous silica) retains nearly 54% of its activity after 28 cycles, indicating excellent operational stability [Fan 2017]
Cloning in uncultured microorganism: expressed in Escherichia coli BL21 (DE3) in soluble form [Fan 2017]
Application in uncultured microorganism: food industry (high potential for bioremediation of pyrethroid-contaminated vegetables) [Fan 2017]
Names used in uncultured microorganism: est684 [Fan 2017]; pyrethroid-hydrolyzing esterase [Fan 2017]

Protein in Brucella anthropi: studied in [Zhai 2012]
Substrates and products in Brucella anthropi: beta-cyfluthrin + H2O -> ? [Zhai 2012]; beta-cypermethrin + H2O -> ? [Zhai 2012]; deltamethrin + H2O -> ? [Zhai 2012]; lambda-cyhalothrin + H2O -> ? [Zhai 2012]; permethrin + H2O -> ? [Zhai 2012]
Metals and ions in Brucella anthropi: Ag+ (decreases activity) [Zhai 2012]; Hg2+ (decreases activity) [Zhai 2012]; Mg2+ (increases activity) [Zhai 2012]; Zn2+ (decreases activity) [Zhai 2012]
Activators (+) in Brucella anthropi: Tween-20 [Zhai 2012]; Tween-80 [Zhai 2012]
Inhibitors (-) in Brucella anthropi: DEPC [Zhai 2012]; PMSF [Zhai 2012]; SDS [Zhai 2012]
Molecular weight in Brucella anthropi: 25000 Da (SDS-PAGE) [Zhai 2012]
pH optimum in Brucella anthropi: 7.5 [Zhai 2012]
pH range in Brucella anthropi: 5-9 [Zhai 2012]
Temperature optimum in Brucella anthropi: 35 °C [Zhai 2012]
Thermal stability in Brucella anthropi: 50 °C (56% resdidual activity remained) [Zhai 2012]
Cloning in Brucella anthropi: expressed in Escherichia coli as a His-tagged fusion protein [Zhai 2012]
Purification in Brucella anthropi: using Ni-NTA chromatography [Zhai 2012]
Names used in Brucella anthropi: pyrethroid-hydrolyzing carboxylesterase [Zhai 2012]; pytZ [Zhai 2012]

Protein in Bacillus cereus: studied in [Maloney 1993]
Substrates and products in Bacillus cereus: trans-permethrin + H2O -> (3-phenoxyphenyl)methanol + trans-3-(2,2-dichloroethenyl)-2,2-dimethylcyclopropanecarboxylate [Maloney 1993]
Cofactors in Bacillus cereus: no cofactors or coenzymes are required for permethrinase activity [Maloney 1993]
Inhibitors (-) in Bacillus cereus: 1,10-phenanthroline (19% inhibition by 1 mM, 27% inhibition by 2 mM) [Maloney 1993]; N-ethylmaleimide (dithiothreitol protects against inhibition) [Maloney 1993]; NaF (0.1 mM, 20% inhibition) [Maloney 1993]; NEM (15% inhibition above 1 mM) [Maloney 1993]; p-chloromercuribenzoate (dithiothreitol protects against inhibition) [Maloney 1993]; PMSF (0.1 mM, 77% inhibition) [Maloney 1993]; sodium taurocholate (0.1 mM, 25% inhibition) [Maloney 1993]; tetraethyldiphosphate (complete inhibition at 0.1 mM, the enzyme may be a serine esterase) [Maloney 1993]
Subunits in Bacillus cereus: x * 16000, SDS-PAGE [Maloney 1993]
Molecular weight in Bacillus cereus: 16000 Da (x * 16000, SDS-PAGE) [Maloney 1993]; 61000 Da (gel filtration) [Maloney 1993]
pH optimum in Bacillus cereus: 7.5 [Maloney 1993]
Temperature optimum in Bacillus cereus: 37 °C [Maloney 1993]
Thermal stability in Bacillus cereus: 37 °C (8 h, enzyme retains over 80% of its activity) [Maloney 1993]
Names used in Bacillus cereus: permethrinase [Maloney 1993]

kcat/KM in Aspergillus niger: 9 mM-1 s-1 for deltamethrin (pH 6.5, 30°C) [Liang 2005]; 55 mM-1 s-1 for malathion (pH 6.5, 30°C) [Liang 2005]; 86 mM-1 s-1 for fenvalerate (pH 6.5, 30°C) [Liang 2005]; 100 mM-1 s-1 for 4-nitrophenyl octanoate (pH 6.5, 30°C) [Liang 2005]; 720 mM-1 s-1 for 4-nitrophenyl acetate (pH 6.5, 30°C) [Liang 2005]; 1130 mM-1 s-1 for cypermethrin (pH 6.5, 30°C) [Liang 2005]; 1270 mM-1 s-1 for 4-nitrophenyl propanoate (pH 6.5, 30°C) [Liang 2005]; 2100 mM-1 s-1 for 4-nitrophenyl hexanoate (pH 6.5, 30°C) [Liang 2005]; 3300 mM-1 s-1 for 4-nitrophenyl butanoate (pH 6.5, 30°C) [Liang 2005]; 5050 mM-1 s-1 for cis-permethrin (pH 6.5, 30°C) [Liang 2005]; 6050 mM-1 s-1 for 4-nitrophenyl pentanoate (pH 6.5, 30°C) [Liang 2005]; 6060 mM-1 s-1 for trans-permethrin (pH 6.5, 30°C) [Liang 2005]
Expression in Aspergillus niger: up-regulated (induced by trans-permethrin in the medium) [Liang 2005]

kcat/KM in Klebsiella sp.: 13 mM-1 s-1 for deltamethrin (pH 7.0, 30°C) [Wu 2006]; 113 mM-1 s-1 for fenvalerate (pH 7.0, 30°C) [Wu 2006]; 170 mM-1 s-1 for 4-nitrophenyl dodecanoate (pH 7.0, 30°C) [Wu 2006]; 310 mM-1 s-1 for 4-nitrophenyl acetate (pH 7.0, 30°C) [Wu 2006]; 810 mM-1 s-1 for malathion (pH 7.0, 30°C) [Wu 2006]; 1370 mM-1 s-1 for cypermethrin (pH 7.0, 30°C) [Wu 2006]; 1710 mM-1 s-1 for 4-nitrophenyl propanoate (pH 7.0, 30°C) [Wu 2006]; 3410 mM-1 s-1 for 4-nitrophenyl butanoate (pH 7.0, 30°C) [Wu 2006]; 5300 mM-1 s-1 for 4-nitrophenyl octanoate (pH 7.0, 30°C) [Wu 2006]; 6560 mM-1 s-1 for cis-permethrin (pH 7.0, 30°C) [Wu 2006]; 10360 mM-1 s-1 for trans-permethrin (pH 7.0, 30°C) [Wu 2006]; 13700 mM-1 s-1 for 4-nitrophenyl hexanoate (pH 7.0, 30°C) [Wu 2006]

Protein in Sulfurisphaera tokodaii: ST2026 (Q96Z02) [Weia 2013]
Substrates and products in Sulfurisphaera tokodaii: bifenthrin + H2O -> ? [Weia 2013]; cyhalothrin + H2O -> ? [Weia 2013]; cypermethrin + H2O -> ? [Weia 2013]; deltamethrin + H2O -> 3-phenoxybenzaldehyde + (1R,3R)-3-(2,2-dibromoethenyl)-2,2-dimethylcyclopropanecarboxylate + cyanide [Weia 2013]; fenpropathrin + H2O -> ? [Weia 2013]; permethrin + H2O -> ? [Weia 2013]
pH stability in Sulfurisphaera tokodaii: 8-10 (80°C, 60 min, the enzyme maintains over 80% of its maximal activity) [Weia 2013]
Thermal stability in Sulfurisphaera tokodaii: 90 °C (half-life: 180 min) [Weia 2013]
Application in Sulfurisphaera tokodaii: degradation (the enzyme can efficiently hydrolyze a wide range of synthetic pyrethroids including fenpropathrin, permethrin, cypermethrin, cyhalothrin, deltamethrin and bifenthrin, which makes it a potential candidate for the detoxification of pyrethroids for the purpose of biodegradation) [Weia 2013]
Names used in Sulfurisphaera tokodaii: EstSt7 [Weia 2013]; ST2026 (locus name) [Weia 2013]

References:
[Wu 2006] Wu, P.C.; Liu, Y.H.; Wang, Z.Y.; Zhang, X.Y.; Li, H.; Liang, W.Q.; Luo, N.; Hu, J.M.; Lu, J.Q.; Luan, T.G.; Cao, L.X. Molecular cloning, purification, and biochemical characterization of a novel pyrethroid-hydrolyzing esterase from Klebsiella sp. strain ZD112 (2006), J. Agric. Food Chem., 54, 836-842.
[Maloney 1993] Maloney, S.E.; Maule, A.; Smith, A.R. Purification and preliminary characterization of permethrinase from a pyrethroid-transforming strain of Bacillus cereus (1993), Appl. Environ. Microbiol., 59, 2007-2013.
[Wang 2009] Wang, B.Z.; Guo, P.; Hang, B.J.; Li, L.; He, J.; Li, S.P. Cloning of a novel pyrethroid-hydrolyzing carboxylesterase gene from Sphingobium sp. strain JZ-1 and characterization of the gene product (2009), Appl. Environ. Microbiol., 75, 5496-5500.
[Guo 2009] Guo, P.; Wang, B.; Hang, B.; Li, L.; Ali, W.; He, J.; Li, S. Pyrethroid-degrading Sphingobium sp. JZ-2 and the purification and characterization of a novel pyrethroid hydrolase (2009), Int. Biodeter. Biodegrad., 63, 1107-1112.
[Liang 2005] Liang, W.Q.; Wang, Z.Y.; Li, H.; Wu, P.C.; Hu, J.M.; Luo, N.; Cao, L.X.; Liu, Y.H. Purification and characterization of a novel pyrethroid hydrolase from Aspergillus niger ZD11 (2005), J. Agric. Food Chem., 53, 7415-7420.
[Duan 2011] Duan, X.; Zheng, J.; Zhang, J.; Hang, B.; He, J.; Li, S. Characteristics of a 3-phenoxybenzoic acid degrading-bacterium and the construction of a engineering bacterium (2011), Huan Jing Ke Xue, 32, 240-246.
[Weia 2013] Weia, T.; Fenga, S.; Shenb, Y.; Hea, P.; Maa, G.; Yua, X.; Zhang, F.; Mao, D. Characterization of a novel thermophilic pyrethroid-hydrolyzing carboxylesterase from Sulfolobus tokodaii into a new family (2013), J. Mol. Catal. B, 97, 225-232.
[Zhai 2012] Zhai, Y.; Li, K.; Song, J.; Shi, Y.; Yan, Y. Molecular cloning, purification and biochemical characterization of a novel pyrethroid-hydrolyzing carboxylesterase gene from Ochrobactrum anthropi YZ-1 (2012), J. Hazard. Mater., 221-222, 206-212.
[Fan 2012] Fan, X.; Liu, X.; Huang, R.; Liu, Y. Identification and characterization of a novel thermostable pyrethroid-hydrolyzing enzyme isolated through metagenomic approach (2012), Microb. Cell Fact., 11, 33.
[Fan 2017] Fan, X.; Liang, W.; Li, Y.; Li, H.; Liu, X. Identification and immobilization of a novel cold-adapted esterase, and its potential for bioremediation of pyrethroid-contaminated vegetables (2017), Microb. Cell Fact., 16, 149 .
[Liu 2017] Liu, X.; Liang, M.; Liu, Y.; Fan, X. Directed evolution and secretory expression of a pyrethroid-hydrolyzing esterase with enhanced catalytic activity and thermostability (2017), Microb. Cell Fact., 16, 81 .